PLIN1: pathway-derived functional interactions
Reactome functional interaction network. Organism: Homo sapiens.

- PLIN1 is acted on by [activation] CAV1.
- PLIN1 is acted on by [catalysis] PPP1CA, PPP1CB, PPP1CC, PRKACA, PRKACB, PRKACG.
- PLIN1 is functionally linked, without direction, to [same complex] ABHD5.